Reaction: Na(+) (MNXM27) [side 1] + (4Z,7Z,10Z,13Z,16Z,19Z)-docosahexaenoate (MNXM7161) [side 1] = Na(+) (MNXM27) [side 2] + (4Z,7Z,10Z,13Z,16Z,19Z)-docosahexaenoate (MNXM7161) [side 2]
Mass and charge balanced. Transport between compartments.
Compounds:
- Na(+) (MNXM27; chebi:29101), Na, charge 1, SMILES [Na+]
- (4Z,7Z,10Z,13Z,16Z,19Z)-docosahexaenoate (MNXM7161; chebi:77016), C22H31O2, charge -1, SMILES CC/C=C\C/C=C\C/C=C\C/C=C\C/C=C\C/C=C\CCC(=O)[O-]

The same reaction in each source database:
- BiGG: Sodium [extracellular] + Cervonic acid, C22:6 n-3 [extracellular] = Sodium [cytosol] + Cervonic acid, C22:6 n-3 [cytosol]
- VMH: Sodium [cytosol] + cervonic acid, C22:6 n-3 [cytosol] => Sodium [extracellular] + cervonic acid, C22:6 n-3 [extracellular]

Names: Fatty acid electroneutral transport

Source identifiers: BiGG FATP7t, VMH FATP7t
MetaNetX MNXR99456
